(5S)-2,3,5-trihydroxy-5-(hydroxymethyl)cyclohex-2-en-1-one (cpd34946) in ModelSEED biochemistry

formula C7H9O5, charge -1, mass 174.153; SMILES O=C1C[C@](O)(CO)CC([O-])=C1O; InChIKey OWHGXOODGNBQRG-ZETCQYMHSA-M

Synonyms: (S)-demethyl-4-deoxygadusol

MetaCyc CPD-19220

Formed in:
- (5R)-2,3,5-trihydroxy-5-(hydroxymethyl)cyclohex-2-en-1-one <=> (5S)-2,3,5-trihydroxy-5-(hydroxymethyl)cyclohex-2-en-1-one (rxn44255)
Consumed in:
- S-Adenosyl-L-methionine + (5S)-2,3,5-trihydroxy-5-(hydroxymethyl)cyclohex-2-en-1-one <=> S-Adenosyl-homocysteine + H+ + (S)-4-deoxygadusol (rxn44246)